Pathway: pyridoxine 5'-phosphate biosynthesis
Organism: Bordetella avium (strain 197N)

Class: Cofactor biosynthesis

Sub-pathway: pyridoxine 5'-phosphate from D-erythrose 4-phosphate
Step 3 of 5: Phosphoserine aminotransferase, gene serC (BAV1348), UniProt Q2L2T1, EC 2.6.1.52
  O-phospho-L-serine + 2-oxoglutarate = 3-phosphooxypyruvate + L-glutamate [RHEA:14329]
  4-(phosphooxy)-L-threonine + 2-oxoglutarate = (R)-3-hydroxy-2-oxo-4-phosphooxybutanoate + L-glutamate [RHEA:16573]
  Cofactors: pyridoxal 5'-phosphate
  Location: Cytoplasm
  Evidence for the pathway: by sequence model
Step 5 of 5: Pyridoxine 5'-phosphate synthase, gene pdxJ (BAV2459), UniProt Q2KXM4, EC 2.6.99.2
  3-amino-2-oxopropyl phosphate + 1-deoxy-D-xylulose 5-phosphate = pyridoxine 5'-phosphate + phosphate + 2 H2O + H(+) [RHEA:15265]
  Location: Cytoplasm
  Evidence for the pathway: by sequence model
